Mitophagy
Parkinson's Disease Map. Organism: Homo sapiens.

Steps:
1. SREBF1 {phosphorylated at S434, phosphorylated at T426, phosphorylated at S430} [neuron] => SREBF1 {phosphorylated at S434, phosphorylated at T426, phosphorylated at S430, ubiquitinated} [neuron] (catalysed by SCF-Cdc4 ubiquitin ligase complex (FBXW7:SCF-Cdc4 complex) [neuron]; PMID 16054087, 19126544, 17303406)
2. SREBF1 {phosphorylated at S434, phosphorylated at T426, phosphorylated at S430, ubiquitinated} [neuron] => (degraded) (catalysed by UPS [neuron]; PMID 19126544, 16825193, 17303406)
3. SREBF1 [nucleus] => SREBF1 {phosphorylated at S434} [nucleus] (catalysed by GSK3 (GSK3A:GSK3B) [nucleus]; PMID 16054087, 19126544, 17303406)
4. SREBF1 {phosphorylated at S434} [nucleus] => SREBF1 {phosphorylated at S434, phosphorylated at T426, phosphorylated at S430} [neuron] (catalysed by GSK3 (GSK3A:GSK3B) [nucleus]; PMID 16054087, 19126544, 17303406)
5. RNF139 [nucleus] inhibits SREBF1 [nucleus] (PMID 19706601)
6. SREBF1 [nucleus] activates TF SREBF1 (SREBF1) {active} [nucleus] (PMID 24912190, 24991824)
7. TF SREBF1 (SREBF1) {active} [nucleus] activates mitophagy [neuron] (PMID 24912190, 24991824)
8. mitochondrion [mitochondrion] => phagophore [phagophore] (requires mitophagy [neuron]; catalysed by ATG13 {phosphorylated at S318} [neuron]; PMID 23212910, 21855797, 20098416)
9. mitophagy [neuron] => neuron death [neuron] (uncertain step; modulated by SNCA {mutated A53T} [neuron]; PMID 21252228, 20887775)
10. phagophore [phagophore] => autophagosome [autophagosome] (catalysed by autophagosome formation [neuron]; PMID 20959619, 21884931)
11. autophagosome [autophagosome] + lysosome [lysosome] => autolysosome [autolysosome] (catalysed by VAMP8 [neuron], VTI1B [neuron]; PMID 18710944, 20089838)
12. autolysosome [autolysosome] activates nucleoside [neuron] (PMID 21127245)
13. autolysosome [autolysosome] activates carbohydrate [neuron] (PMID 21127245)
14. autolysosome [autolysosome] => lysosome [lysosome] (PMID 24201109, 21772323)
15. autolysosome [autolysosome] activates amino acid [neuron] (PMID 21127245)
16. autolysosome [autolysosome] activates fatty acid [neuron] (PMID 21127245)
17. PINK1 [mitochondrion] + PRKN {ubiquitinated, active} [neuron] => PINK1:PRKN [mitochondrion] (association; catalysed by SREBF1 [neuron], FBXW7 [neuron], HSPA1L [neuron], FBXO7 [neuron]; possibly catalysed by cholesterol [neuron], fatty acid [neuron]; inhibited by BAG4 [neuron], SIAH3 [mitochondrion]; PMID 24912190, 24270810, 27090516)
18. TOM complex (TOMM22:TOMM70:TOMM6:TOMM20:TOMM5:TOMM40:TOMM7) [mitochondrion] => TOMM70 [neuron] + TOMM40 {ubiquitinated} [neuron] + TOMM20 {ubiquitinated} [neuron] (catalysed by PINK1:PRKN [mitochondrion]; PMID 21454557, 22448035)
19. PRKN [neuron] => PRKN {ubiquitinated, active} [neuron] (catalysed by ATXN3 [neuron]; PMID 20940148, 22081612)
20. PRKN {ubiquitinated, active} [neuron] activates mitophagy [neuron] (PMID 26266977)
21. PINK1 [mitochondrion] + PRKN {ubiquitinated, active} [neuron] => PINK1:PRKN [mitochondrion] (association; requires CCCP [neuron], ROS [neuron]; inhibited by PINK1 (fragment 52kD) [mitochondrion]; PMID 24912190, 20098416, 19029340)
22. PINK1:PRKN [mitochondrion] activates mitophagy [neuron] (PMID 21179058, 22448035)
23. PINK1 [neuron] => PINK1 [neuron] (inhibited by BAG5 [neuron], BAG2 [neuron]; PMID 24475098, 24383081)
24. PINK1 [neuron] => (degraded) (requires UPS [neuron]; PMID 24475098, 24383081)
25. PINK1 [neuron] triggers ubiquitin {phosphorylated at S65} [neuron] (PMID 24784582)
26. PRKN [neuron] => PRKN {ubiquitinated, active} [neuron] (catalysed by PRKN [neuron], PINK1 [neuron], ubiquitin {phosphorylated at S65} [neuron]; PMID 24784582, 24751536, 24660806, 21694720)
27. PINK1 [neuron] => PINK1 [mitochondrion] (transport; requires TOM complex (TOMM22:TOMM70:TOMM6:TOMM20:TOMM5:TOMM40:TOMM7) [mitochondrion]; catalysed by HSP90 [neuron]; PMID 21115803, 21092208)
28. PINK1 [mitochondrion] => PINK1 (fragment 52kD) [mitochondrion] (catalysed by PARL [mitochondrial matrix], PMPCA [mitochondrial matrix], PMPCB [mitochondrial matrix]; PMID 21115803, 22354088, 24357652)
29. PINK1 [mitochondrion] => PINK1 [mitochondrion] (transport; catalysed by PGAM5 [mitochondrial matrix]; PMID 21115803)
30. PINK1 [mitochondrion] => PINK1 [mitochondrion] (transport; requires TIM Complex (TIMM17A:TIMM23:TIMM44:TIMM50:TIMM17B) [mitochondrial matrix]; inhibited by mitochondrial depolarization [mitochondrion]; PMID 21115803)
31. PINK1 (fragment 52kD) [mitochondrion] => (degraded) (PMID 24357652)
32. FBXW7 [neuron] may modulate SREBF1 [neuron] (PMID 24912190)
33. SREBF1 [neuron] activates PINK1 [mitochondrion] (PMID 24912190)
34. NEDD8 [neuron] activates PINK1 [neuron] (PMID 22388932)
35. DNM1L [mitochondrion] + VPS35 [neuron] => DNM1L:VPS35 [mitochondrial derived vesicle] (catalysed by ROS [neuron], VPS35 {mutated 620N} [neuron]; PMID 26618722)
36. DNM1L:VPS35 [mitochondrial derived vesicle] activates mitochondrial fission [neuron] (PMID 26618722)
37. mitochondrial fission [neuron] => mitochondrial fragmentation [neuron] (several steps; catalysed by VPS35 {mutated 620N} [neuron]; PMID 26618722)
38. SNCA [neuron] => SNCA [mitochondrion] (transport; requires TOM complex (TOMM22:TOMM70:TOMM6:TOMM20:TOMM5:TOMM40:TOMM7) [mitochondrion]; PMID 18245082)
39. HSP90 [neuron] activates PINK1 (fragment 52kD) [mitochondrion] (PMID 18397367)
40. TOM complex (TOMM22:TOMM70:TOMM6:TOMM20:TOMM5:TOMM40:TOMM7) [mitochondrion] activates PINK1 [mitochondrion] (PMID 24270810)
41. MARK2 [neuron] activates PINK1 [mitochondrion] (PMID 22238344)
42. VPS13C [mitochondrion] inhibits PINK1:PRKN [mitochondrion] (PMID 26942284)
43. OPTN [mitochondrion] activates mitophagy [neuron] (PMID 26266977, 26142952, 25484089)
44. rapamycin [neuron] may activate lysosome organization [neuron] (PMID 20844148, 21772323)
45. lysosome organization [neuron] activates lysosome [lysosome] (PMID 20844148, 21772323)
46. BCL2L1:BAX [mitochondrion] + PARK7 {SO2H@C106, active} [mitochondrion] => PARK7 {SO2H@C106, active}:BAX:BCL2L1 [mitochondrion] (association; PMID 22892098)
47. PGAM5 [mitochondrial matrix] => PGAM5 (S) [mitochondrion] (catalysed by PARL [mitochondrial matrix]; requires mitochondrial depolarization [mitochondrion]; PMID 22915595)
48. PARK7 {SO2H@C106, active} [neuron] => PARK7 {SO2H@C106, active} [mitochondrion] (catalysed by HSPA9 [mitochondrion]; PMID 16298734, 23326576, 15181200, 19124468, 23064436, 15790532)
49. PARK7 {SO2H@C106, active} [mitochondrion] => oxidized PARK7 dimer (PARK7 {SO2H@C106, active}) [mitochondrion] (PMID 18711745)
50. oxidized PARK7 dimer (PARK7 {SO2H@C106, active}) [mitochondrion] activates DNM1L [mitochondrion] (PMID 22187934)
51. oxidized PARK7 dimer (PARK7 {SO2H@C106, active}) [mitochondrion] activates mitophagy [neuron] (PMID 20940149, 20186336, 21317550)
52. DNM1L [mitochondrion] activates mitophagy [neuron] (PMID 22187934)
53. PI3P:HGS [phagophore] activates autophagosome formation [neuron] (PMID 20548331)
54. generic protein {oxidized} [mitochondrial matrix] => generic protein {oxidized} [mitochondrial derived vesicle] (catalysed by chaperone-mediated protein folding [mitochondrion], PINK1:PRKN [mitochondrion], mt UPR [mitochondrial matrix], TOMM20 [mitochondrion]; PMID 25107473, 22226745)
55. mitochondrial derived vesicle [mitochondrial derived vesicle] => mitochondrial derived vesicle [late endosome] (PMID 25107473, 22226745)
56. mitochondrial derived vesicle [late endosome] => (degraded) (several steps; catalysed by macroautophagy [late endosome]; PMID 25107473, 22226745)
57. MAP1LC3A [neuron] => MAP1LC3A [mitochondrion] (transport; requires BNIP3L [mitochondrion]; PMID 20010802)
58. MAP1LC3A [mitochondrion] activates mitophagy [neuron] (PMID 20010802)
59. GABARAPL1 [neuron] => GABARAPL1 [mitochondrion] (transport; requires BNIP3L [mitochondrion]; PMID 20010802)
60. GABARAPL1 [mitochondrion] activates mitophagy [neuron] (PMID 20010802)
61. cytosolic calcium ion homeostasis [neuron] activates Ca2+ [neuron] (PMID 23773064)
62. Ca2+ [neuron] activates CAMKK2 {active} [neuron] (PMID 23773064)
63. CAMKK2 {active} [neuron] activates AMPK kinase activity [neuron] (PMID 23773064)
64. AMPK kinase activity [neuron] activates autophagosome formation [neuron] (PMID 23773064)
65. GABARAP [neuron] => GABARAP [mitochondrion] (catalysed by MUL1 [mitochondrion]; PMID 23140636, 25224329)
66. GABARAP [mitochondrion] activates mitophagy [neuron] (PMID 23140636, 25224329)
67. SQSTM1 [mitochondrion] + MAP1LC3B [neuron] => p62 LC3 complex (MAP1LC3B:SQSTM1) [neuron] (PMID 17580304)
68. p62 LC3 complex (MAP1LC3B:SQSTM1) [neuron] may activate mitophagy [neuron] (PMID 20098416)
69. ULK1:ATG13 [neuron] + HSP90:CDC37 (HSP90AA1:CDC37) [neuron] <=> HSP90:CDC37:ULK1:ATG13 (CDC37:ULK1:ATG13:HSP90AA1) [neuron] (association; PMID 21855797)
70. ULK1:ATG13 [neuron] => (degraded) (PMID 21855797)
71. HSP90:CDC37:ULK1:ATG13 (CDC37:ULK1:ATG13:HSP90AA1) [neuron] => HSP90:CDC37:ULK1:ATG13 (ULK1 {active}:ATG13:CDC37:HSP90AA1) [neuron] (PMID 21855797)
72. HSP90:CDC37:ULK1:ATG13 (ULK1 {active}:ATG13:CDC37:HSP90AA1) [neuron] => ATG13 {phosphorylated at S318} [neuron] + HSP90:CDC37:ULK1 (CDC37:HSP90AA1:ULK1 {active}) [neuron] (PMID 21855797)
73. HSP90:CDC37:ULK1 (CDC37:HSP90AA1:ULK1 {active}) [neuron] => HSP90:CDC37 (HSP90AA1:CDC37) [neuron] + ULK1 {active} [neuron] (dissociation; PMID 21855797)
74. ULK1 {active} [neuron] => (degraded) (PMID 21855797)
75. ATG13 {phosphorylated at S318} [neuron] activates mitophagy [neuron] (PMID 21855797)
76. MFN2 [mitochondrion] => MFN2 {ubiquitinated} [neuron] (catalysed by PINK1:PRKN [mitochondrion]; PMID 20871098, 21173115)
77. HDAC6 [neuron] => HDAC6 [mitochondrion] (transport; possibly catalysed by PINK1:PRKN [mitochondrion]; PMID 20457763)
78. VDAC1 [mitochondrion] => VDAC1 {ubiquitinated} [mitochondrion] (catalysed by PINK1:PRKN [mitochondrion]; PMID 20098416)
79. MFN1 [mitochondrion] => MFN1 {ubiquitinated} [neuron] (catalysed by PINK1:PRKN [mitochondrion]; PMID 20871098, 21615408, 21173115)
80. MFN2 {ubiquitinated} [neuron] => (degraded) (requires UPS [neuron]; PMID 20871098, 21173115)
81. SQSTM1 [neuron] => SQSTM1 [mitochondrion] (transport; catalysed by VDAC1 {ubiquitinated} [mitochondrion]; PMID 20098416, 20890124)
82. MFN1 {ubiquitinated} [neuron] => (degraded) (requires UPS [neuron]; PMID 20871098, 21615408, 21173115)

Genes: PINK1, PRKN, MAP1LC3B, SQSTM1, HGS, PARK7, BAX, BCL2L1, FBXW7, SREBF1, DNM1L, VPS35, TIMM17A, TIMM23, TIMM44, TIMM50, TIMM17B, TOMM22, TOMM70, TOMM6, TOMM20, TOMM5, TOMM40, TOMM7, ULK1, ATG13, CDC37, HSP90AA1, GSK3A, GSK3B, BAG4, MFN1, ATXN3, LAMP3, SNCA, OPTN, BAG5, MUL1, PGAM5, GABARAP, VPS13C, VAMP8, HSPA9, VDAC1, MAP1LC3A, BNIP3L, GABARAPL1, MFN2, HSPA1L, FBXO7, SIAH3, CAMKK2, RNF139, HDAC6, VTI1B, HSPA4, PMPCA, NEDD8, PMPCB, BAG2, MARK2, PARL

Small molecules and drugs: PI3P, ROS, rapamycin, CCCP, Ca2+, fatty acid, cholesterol, carbohydrate, amino acid, nucleoside

Outcomes and processes: mitophagy, neuron death, AMPK kinase activity, macroautophagy, autophagosome formation, UPS, mt UPR, lysosome organization, mitochondrial fragmentation, chaperone-mediated protein folding, mitochondrial depolarization, mitochondrial fission, cytosolic calcium ion homeostasis